RHEA:44580: 4-hydroxy-3-polyprenylbenzoate decarboxylase

Enzyme classification: EC 4.1.1.98, 4-hydroxy-3-polyprenylbenzoate decarboxylase
Equation: 4-hydroxy-3-(all-trans-decaprenyl)benzoate + H(+) = 2-all-trans-decaprenylphenol + CO2
Left side:
- 4-hydroxy-3-(all-trans-decaprenyl)benzoate [4-hydroxy-3-all-trans-decaprenylbenzoate]: CHEBI:84503; formula C57H85O3, charge -1; SMILES CC(C)=CCC/C(C)=C/CC/C(C)=C/CC/C(C)=C/CC/C(C)=C/CC/C(C)=C/CC/C(C)=C/CC/C(C)=C/CC/C(C)=C/CC/C(C)=C/Cc1cc(C(=O)[O-])ccc1O
- H(+) [hydron]: CHEBI:15378; formula H, charge 1; SMILES [H+]
Right side:
- 2-all-trans-decaprenylphenol: CHEBI:84511; formula C56H86O, charge 0; SMILES CC(C)=CCC/C(C)=C/CC/C(C)=C/CC/C(C)=C/CC/C(C)=C/CC/C(C)=C/CC/C(C)=C/CC/C(C)=C/CC/C(C)=C/CC/C(C)=C/Cc1ccccc1O
- CO2 [carbon dioxide]: CHEBI:16526; formula CO2, charge 0; SMILES O=C=O
Reaction SMILES (left to right): CC(C)=CCC/C(C)=C/CC/C(C)=C/CC/C(C)=C/CC/C(C)=C/CC/C(C)=C/CC/C(C)=C/CC/C(C)=C/CC/C(C)=C/CC/C(C)=C/CC1=CC(C(=O)[O-])=CC=C1O.[H+]>>CC(C)=CCC/C(C)=C/CC/C(C)=C/CC/C(C)=C/CC/C(C)=C/CC/C(C)=C/CC/C(C)=C/CC/C(C)=C/CC/C(C)=C/CC/C(C)=C/CC1=CC=CC=C1O.O=C=O
Status: approved, chemically balanced.
Gene Ontology function: GO:0008694 4-hydroxy-3-polyprenylbenzoate decarboxylase activity
Cross-references: MetaCyc RXN-9231
Specific form of: a 4-hydroxy-3-(all-trans-polyprenyl)benzoate + H(+) = a 2-(all-trans-polyprenyl)phenol + CO2 (RHEA:41680)
